Kinetic measurements of one enzymatic reaction
Fusarium oxysporum: nitric oxide reductase (cytochrome c) (EC 1.7.2.5), CYP55A1 (P23295). Source: D88A mutant of cytochrome P450nor provides kinetic evidence for direct complex formation with electron donor NADH (PMID 15233785).
  - forward direction; inhibited by Cl-
  values for mutant D88V: Km(NADPH) 0.00029 M
  values for mutant D88A: Km(NADPH) 0.00064 M

Reaction: H+ + NADPH + 2 Nitric oxide <-> H2O + NADP+ + Nitrous oxide (SABIO-RK)